9 reactions in ModelSEED biochemistry, ordered through shared intermediates.

1. H2O + GlcNAc-1,6-anhMurNAc-L-Ala-gamma-D-Glu-DAP-D-Ala <=> N-acetyl-beta-D-glucosamine(anhydrous)-N-acetylmuramate + L-Ala-gamma-D-Glu-DAP-D-Ala
  murein hydrolase, rxn26147; EC 3.5.1.28; dG'0 -0.9 +/- 0.5 kcal/mol (eQuilibrator)
2. H2O + N-acetyl-beta-D-glucosamine(anhydrous)-N-acetylmuramate => N-Acetyl-beta-D-glucosamine + 1,6-Anhydro-N-acetyl-beta-muramate
  RXN0-5226.c, rxn26149; EC 3.2.1.52; dG'0 -3.1 +/- 0.5 kcal/mol (eQuilibrator)
3. H2O + ATP + 1,6-Anhydro-N-acetyl-beta-muramate <=> ADP + H+ + N-Acetyl-beta-muramate 6-phosphate
  ATP:1,6-anhydro-N-acetylmuramate 6-phosphotransferase, rxn16484; EC 2.7.1.170
4. H2O + N-Acetyl-beta-muramate 6-phosphate => Phosphate + N-Acetylmuramate
  unnamed reaction, rxn43974; EC 3.1.3.105; dG'0 -2.9 +/- 0.3 kcal/mol (eQuilibrator)
5. ATP + N-Acetylmuramate <=> ADP + H+ + N-acetylmuramic acid-1-phosphate
  unnamed reaction, rxn44831; EC 2.7.1.221; dG'0 -1.9 +/- 0.4 kcal/mol (eQuilibrator)
6. UDP + H+ + N-acetylmuramic acid-1-phosphate <=> Phosphate + UDP-MurNAc
  unnamed reaction, rxn45052; EC 2.7.7.99; dG'0 -0.1 +/- 0.5 kcal/mol (eQuilibrator)
7. ATP + UDP-MurNAc + L-Ala-D-Glu-meso-A2pm <=> ADP + Phosphate + H+ + UDP-N-acetylmuramoyl-L-alanyl-D-gamma-glutamyl-meso-2-6-diaminopimelate
  RXN0-2361.c, rxn26012; EC 6.3.2.-; dG'0 -6.2 +/- 0.5 kcal/mol (eQuilibrator)
8. ATP + UDP-MurNAc + L-Ala-gamma-D-Glu-Dap <=> ADP + Phosphate + H+ + UDP-N-acetylmuramoyl-L-alanyl-D-gamma-glutamyl-meso-2-6-diaminopimelate
  unnamed reaction, rxn41830; EC 6.3.2.45; dG'0 -6.2 +/- 0.5 kcal/mol (eQuilibrator)
9. H2O + L-Ala-gamma-D-Glu-DAP-D-Ala <=> D-Alanine + L-Ala-gamma-D-Glu-Dap
  muramoyltetrapeptide carboxypeptidase, rxn26150; EC 3.4.17.13; dG'0 -2.1 +/- 0.7 kcal/mol (eQuilibrator)

These steps belong to the MetaCyc pathway anhydromuropeptides recycling II.
Classes: Anhydromuropeptide Recycling; Sugar Derivative Degradation; Secondary Metabolite Degradation; Degradation/Utilization/Assimilation